Synthetic Vulnerabilities in the KRAS Pathway
Synthetic Vulnerabilities in the KRAS Pathway. Marta Roman, et al. Cancers (Basel). 2022 Jun;14(12):2837. PMC9221492, F1

KRAS downstream effector pathways. The active form of KRAS (KRAS-GTP) regulates many signaling pathways affecting essential cellular functions such as cell proliferation, migration, survival, differentiation, endocytosis, migration and angiogenesis through the interaction with different effectors. Adapted from Soriano et al. []. Further detail regarding therapeutic approaches is provided in . Figure made in https://biorender.com (accessed on 31 May 2022).

Possible Homo sapiens genes, matched automatically to the figure's text: MST1, GRB2, RASSF1, RALGDS, RHO, KRAS, RALBP1, TIAM1, MTOR, ARF6, CDC42
Possible Mus musculus genes, matched automatically to the figure's text: Mst1, Grb2, Rassf1, Ralgds, Rho, Kras, Ralbp1, Tiam1, Mtor, Arf6, Cdc42
